EPHB-mediated forward signaling

Organism: Homo sapiens
Source: Reactome R-HSA-3928662

Part of: EPH-Ephrin signaling

Multiple EPHB receptors contribute directly to dendritic spine development and morphogenesis. These are more broadly involved in post-synaptic development through activation of focal adhesion kinase (FAK) and Rho family GTPases and their GEFs. Dendritic spine morphogenesis is a vital part of the process of synapse formation and maturation during CNS development. Dendritic spine morphogenesis is characterized by filopodia shortening followed by the formation of mature mushroom-shaped spines (Moeller et al. 2006). EPHBs control neuronal morphology and motility by modulation of the actin cytoskeleton. EPHBs control dendritic filopodia motility, enabling synapse formation. EPHBs exert these effects through interacting with the guanine exchange factors (GEFs) such as intersectin and kalirin. The intersectin-CDC42-WASP-actin and kalirin-RAC-PAK-actin pathways have been proposed to regulate the EPHB receptor mediated morphogenesis and maturation of dendritic spines in cultured hippocampal and cortical neurons (Irie & Yamaguchi 2002, Penzes et al. 2003). EPHBs are also involved in the regulation of dendritic spine morphology through FAK which activates the RHOA-ROCK-LIMK-1 pathway to suppress cofilin activity and inhibit cofilin-mediated dendritic spine remodeling (Shi et al. 2009).
References, PMID: 19553453, 16298995, 12808016

Steps in order:

Reaction 1: EPHBs binds PTK2
Focal adhesion kinase 1 (PTK2, FAK, FAK1) acts downstream of EPHB receptors in hippocampal neurons and the EPHB2-FAK signaling contributes to the dendritic spine morphogenesis and synapse maturation by suppressing the activity of actin severing cofilin through phosphorylation. Activation of EPHBs by ephrin-B (EFNB) stimulates the binding of FAK to EPHB. Knock out of FAK in mature neurons induces a shift of mushroom shaped mature dendritic spines to long filopodia like structures, suggesting that synapse formation or maturation is affected in FAK-/- neurons (Shi et al. 2009, Moeller et al. 2006).
Equation: p-EPHB:EFNB oligomers [plasma membrane] + PTK2 [cytosol] -> EFNBs:p-EPHBs:FAK [plasma membrane]
Where:
  EFNBs:p-EPHBs:FAK = complex of p-EPHB:EFNB oligomers, PTK2
References, PMID: 19553453, 16298995
Leads to: step 2

Reaction 2: PTK2 autophosphorylates at Y397
Focal adhesion kinase 1 (PTK2, FAK, FAK1) activation plays a critical role in EPHB receptor signaling in dendritic spines. PTK2 has six tyrosine phosphorylation sites, with tyrosine 397 being the main auto-phosphorylation site present upstream of the kinase domain (Schaller et al. 1994). Activation of EPHB receptors induces long-lasting phosphorylation of PTK2 on tyrosine 397 (Shi et al. 2009). This phosphorylated tyrosine then creates a binding site for other signaling proteins that link PTK2 to downstream signaling pathways and actin cytoskeleton.
Equation: EFNBs:p-EPHBs:FAK [plasma membrane] + ATP [cytosol] -> ADP [cytosol] + EFNBs:p-EPHBs:p-Y397-FAK [plasma membrane]
Catalysed by: EFNBs:p-EPHBs:FAK [plasma membrane], protein tyrosine kinase activity (active unit: PTK2) (EC 2.7.10.2)
Where:
  EFNBs:p-EPHBs:p-Y397-FAK = complex of p-Y397-PTK2, p-EPHB:EFNB oligomers
  p-Y397-PTK2: with O4'-phospho-L-tyrosine at 397
References, PMID: 19553453, 7509446
Leads to: step 3

Reaction 3: Recruitment of p190RhoGEF to p-FAK
FAK-mediated spine morphogenesis was shown to occur, in part through Rho guanine nucleotide exchange factor 28 (ARHGEF28, p190RhoGEF), suggesting that FAK-mediated spine maturation might proceed through a FAK-RhoGEF-RHOA mechanism. p190RhoGEF binds directly to phosphorylated PTK2 through a motif in the RhoGEF C-terminal domain, a feature not shared with other GEFs (Moeller et al. 2006, Rico et al. 2004, Zhai et al. 2003).
Equation: EFNBs:p-EPHBs:p-Y397-FAK [plasma membrane] + ARHGEF28 [cytosol] -> EFNBs:p-EPHBs:p-Y397-PTK2:ARHGEF28 [plasma membrane]
Where:
  EFNBs:p-EPHBs:p-Y397-PTK2:ARHGEF28 = complex of EFNBs:p-EPHBs:p-Y397-FAK, ARHGEF28
References, PMID: 16298995, 12702722, 15378065
Leads to: step 4

Reaction 4: p190RhoGEF exchanges GTP for GDP on RHOA, activating it
Receptor stimulation induces translocation of RHOA from the cytosol to the plasma membrane and subsequent activation of RHOA. Rho guanine nucleotide exchange factor 28 (p190RhoGEF, ARHGEF28) is a specific activator of RHOA that stimulates the exchange of GDP for GTP. In neuronal cells p190RhoGEF binds to and activates RHOA with its Dbl homology/pleckstrin homology domain (van Horck et al. 2001).
Equation: GTP [cytosol] + RHOA:GDP [plasma membrane] -> GDP [cytosol] + RHOA:GTP [plasma membrane]
Catalysed by: EFNBs:p-EPHBs:p-Y397-PTK2:ARHGEF28 [plasma membrane], guanyl-nucleotide exchange factor activity (active unit: ARHGEF28)
Where:
  RHOA:GDP = complex of GDP, RhoA
  RHOA:GTP = complex of GTP, RhoA
References, PMID: 11058585
Leads to: step 5

Reaction 5: RHOA:GTP binds ROCK, activating it
EPHB receptor-induced phosphorylation of coffin is at least partially controlled by Rho-associated kinase (ROCK) and LIM domain kinase (LIMK) activities (Shi et al. 2009). ROCK structure comprises a kinase domain located at the amino terminus of the protein, a coiled-coil region containing the Rho-binding domain (RBD), and a pleckstrin-homology (PH) domain with a cysteine-rich domain (CRD). In resting cells ROCKs exist in an autoinhibition state where the kinase domain interacts with the C-terminal inhibitory region. Binding of active RHOA:GTP to RBD stimulates the phosphotransferase activity of ROCK by disrupting the interaction between the catalytic and the inhibitory C-terminal region of the enzyme (Khalil 2010).
Equation: ROCK1,ROCK2 [cytosol] + RHOA:GTP [plasma membrane] -> RHOA:GTP:ROCK1,ROCK2 [plasma membrane]
Where:
  ROCK1,ROCK2 = any of Rock1, ROCK2
  RHOA:GTP:ROCK1,ROCK2 = complex of ROCK1,ROCK2, RHOA:GTP
References, PMID: 19553453
Leads to: step 6

Reaction 6: ROCK phosphorylates LIMK1,2
Rho-associated kinases (ROCKs) contribute to the formation of actin filaments by inactivating cofilin via phosphorylation of LIM domain kinases (LIMKs). ROCKs phosphorylate LIMK1 at Thr508 and LIMK2 at Thr505, enhancing the ability of LIMKs to phosphorylate cofilin. LIMK1 has been shown to be involved in dendritic spine development, as LIMK1 KO mice fail to form morphologically mature dendritic spines (Meng et al. 2002).
Equation: LIM Kinases + ATP -> ADP + p-LIMK
Location: cytosol
Catalysed by: RHOA:GTP:ROCK1,ROCK2 [plasma membrane], protein serine/threonine kinase activity (EC 2.7.11.-)
Where:
  LIM Kinases = any of LIMK1, LIMK2
  p-LIMK = any of p-T508-LIMK1, p-T505-LIMK2
  p-T508-LIMK1: with O-phospho-L-threonine at 508
  p-T505-LIMK2: with O-phospho-L-threonine at 505
References, PMID: 12123613
Leads to: step 7

Reaction 7: LIMK phosphorylates CFL1, inactivating it
The EPHB2-FAK pathway partially promotes dendritic spine stability through LIMK-mediated cofilin (CFL1) phosphorylation (Shi et al. 2009). CFL1 is a member of the ADF (actin-depolymerizing factor) protein family that is involved in regulating actin dynamics in the growth cone. It binds to actin in a one-to-one molar ratio, and stimulates both the severing of actin filaments and depolymerization of actin subunits from the actin filament end. Activated LIMK phosphorylates CFL1 on the conserved serine 3 residue located near the actin-binding site. After phosphorylation, CFL1 is inactive, loses its affinity for actin and dissociates from G-actin monomers. Once freed, ADP-actin monomers can exchange ADP with cytoplasmic ATP, ready for reincorporation at the barbed end of a growing filament (Gungabissoon & Bamburg 2003).
Equation: CFL1 + ATP -> ADP + p-S3-CFL1
Location: cytosol
Catalysed by: p-LIMK, protein serine/threonine kinase activity (EC 2.7.11.-)
Where:
  p-S3-CFL1: with O-phospho-L-serine at 3
References, PMID: 19553453, 12642619

Reaction 8: EPHB binds ITSN1
Intersectin-1 (ITSN1), a guanine nucleotide exchange factor (GEF) for CDC42 is one of the binding partners of EPH receptors class B (EPHBs) in synapses. ITSN1 is expressed specifically in the brain and acts as the functional link between CDC42 and EPHB. EPHB2 receptor FORMS a complex with ITSN1 and N-WASP, triggers the activation of CDC42 to promote actin polymerization via N-WASP and the ARP2/3 complex, leading to spherical expansion of dendritic spine heads. EPHB co-immunoprecipitates with ITSN1, mediated by the kinase domain-containing fragment of EPHB and the amino (N)-terminal region of ITSN1 (Irie & Yamaguchi 2002).
Equation: p-EPHB:EFNB oligomers [plasma membrane] + ITSN1 [cytosol] -> p-EPHBs:EFNBs:ITSN1 [plasma membrane]
Where:
  p-EPHBs:EFNBs:ITSN1 = complex of p-EPHB:EFNB oligomers, ITSN1
References, PMID: 12389031
Follows, from another pathway: EPH receptors autophosphorylate (in EPH-Ephrin signaling)
Leads to: step 9

Reaction 9: N-WASP binds ITSN1
Neural Wiskott-Aldrich syndrome protein (N-WASP, WASL) with its extended proline-rich region binds simultaneously to several of the five SH3 domains of intersectin-1 (ITSN1). Double-label immunofluorescence confirmed the colocalization of ITSN1, N-WASP and EPHB2 in spines. N-WASP in cooperation with EPHB2 activates the GEF activity of intersectin-1 (Irie & Yamaguchi 2002).
Equation: WASL [cytosol] + p-EPHBs:EFNBs:ITSN1 [plasma membrane] -> p-EPHBs:EFNBs:ITSN1:N-WASP [plasma membrane]
Where:
  p-EPHBs:EFNBs:ITSN1:N-WASP = complex of ITSN1:N-WASP, p-EPHB:EFNB oligomers
  ITSN1:N-WASP = complex of WASL, ITSN1
Leads to: step 10

Reaction 10: ITSN1 exchanges GTP for GDP on CDC42, activating it
Activated intersectin 1 (ITSN1) activates CDC42 by exchanging GDP with GTP, resulting in high levels of CDC42:GTP in spines.
Equation: CDC42:GDP [cytosol] + p-EPHBs:EFNBs:ITSN1:N-WASP [plasma membrane] + GTP [cytosol] -> GDP [cytosol] + p-EPHBs:EFNBs:ITSN1:N-WASP:CDC42:GTP [plasma membrane]
Catalysed by: p-EPHBs:EFNBs:ITSN1:N-WASP [plasma membrane], guanyl-nucleotide exchange factor activity
Where:
  CDC42:GDP = complex of CDC42, GDP
  p-EPHBs:EFNBs:ITSN1:N-WASP:CDC42:GTP = complex of p-EPHBs:EFNBs:ITSN1:N-WASP, CDC42-GTP
  CDC42-GTP = complex of GTP, CDC42
Leads to: step 11

Reaction 11: CDC42 and PIP2 bind WASL, activating it
Neural Wiskott-Aldrich syndrome protein (WASL, N-WASP) is a scaffold protein that transduces signals from cell surface receptors to the activation of the ARP2/3 complex and actin polymerization. N-WASP possesses a central GTPase binding domain (GBD) and an NH2-terminal WASP homology domain 1 (WH1). Adjacent to this is a basic region (B) and a C-terminal containing VCA region that contains a V domain (verprolin homology/WASP homology 2), a C domain (connecting), and an A motif (acidic). The VCA region is responsible for binding to and activating the ARP2/3 complex (Bompard & Caron 2004, Callebaut et al. 1998). Under resting conditions, N-WASP is maintained in an auto-inhibition state via interaction of the N-terminal GBD and the C-terminal VCA domains. This prevents access of the ARP2/3 complex to the VCA region. Activated CDC42 binds to the GBD region in N-WASP and this interaction releases the VCA region from auto-inhibition enabling binding of the ARP2/3 complex stimulating actin polymerization (Kim et al. 2000, Park & Cox 2009). Phosphoinositides (PtdIns(4,5)P2) interact with the basic (B) region in WASP and this interaction is important for activation of the WASP and ARP2/3 complex (Higgs & Pollard 2000).
Equation: PIP2 + p-EPHBs:EFNBs:ITSN1:N-WASP:CDC42:GTP -> p-EPHBs:EFNBs:ITSN1:N-WASP:CDC42:GTP:PI(4,5)P2
Location: plasma membrane
Where:
  PIP2 = 1-phosphatidyl-1D-myo-inositol 4,5-bisphosphate(5-)
  p-EPHBs:EFNBs:ITSN1:N-WASP:CDC42:GTP:PI(4,5)P2 = complex of PIP2, p-EPHBs:EFNBs:ITSN1:N-WASP:CDC42:GTP
References, PMID: 19741094, 10995436, 9883880, 10724160, 15452139, 10219243, 10995437
Leads to: step 12

Reaction 12: N-WASP binds ARP2/3 and G-actin
Once neural Wiskott-Aldrich syndrome protein (WASL, N-WASP) is activated its VCA region becomes available for binding to actin-related protein (ARP2/3) complex and actin monomer. The actin monomer binds to the V-domain and ARP2/3 complex binds to the CA-domain. The simultaneous binding of G-actin and the ARP2/3 complex to the VCA region contributes to the activation of ARP2/3-complex-mediated actin polymerization (Takenawa & Suetsugu 2007). Actin polymerization via N-WASP and the ARP2/3 complex leads to spherical expansion of dendritic spine heads.
Equation: ARP2/3 complex (ATP bound) [cytosol] + p-EPHBs:EFNBs:ITSN1:N-WASP:CDC42:GTP:PI(4,5)P2 [plasma membrane] + G-actin [cytosol] -> p-EPHBs:EFNBs:ITSN1:N-WASP:CDC42:GTP:PI(4,5)P2:ARP2/3;G-actin [plasma membrane]
Where:
  ARP2/3 complex (ATP bound) = complex of ARPC3, ARPC1A, ARPC2, ARP2:ATP, ARPC5, ARP3:ATP, ARPC1B, ARPC4
  ARP2:ATP = complex of ACTR2, ATP
  ARP3:ATP = complex of ACTR3, ATP
  G-actin = complex of actin, ATP
  actin = any of ACTB, ACTG1
  p-EPHBs:EFNBs:ITSN1:N-WASP:CDC42:GTP:PI(4,5)P2:ARP2/3;G-actin = complex of ARP2/3 complex (ATP bound), p-EPHBs:EFNBs:ITSN1:N-WASP:CDC42:GTP:PI(4,5)P2, G-actin
References, PMID: 11747816, 10219243, 17183359

Reaction 13: EPHBs bind NMDARs
EPHBs are involved in spine synapse formation and also for the recruitment and clustering of glutamate receptors to synapses. At the time of synaptogenesis, EPHBs are localized to the postsynaptic region of excitatory synapses. These postsynaptic EPHBs, upon activation by presynaptic ephrinBs (EFNBs), directly interact with ionotropic glutamate receptor, NR1 and NR2B (NMDAR1and 2B aka GRIN1and 2B). The interaction between EPHB and NMDARs is mediated by the extracellular domains of these two proteins. This interaction promotes clustering of NMDARs at synaptic locations and leads to the formation of functional presynaptic release sites. Activated EPHBs function as tyrosine kinases and may also indirectly potentiate NMDAR-mediated calcium influx (Dalva et al. 2000, Takasu et al. 2002).
Equation: Glu:NMDAR:Gly + EFNBs:p-EPHBs:SFKs -> EFNBs:p-EPHBs:SFKs:Glu:NMDAR:Gly
Location: plasma membrane
Where:
  Glu:NMDAR:Gly = complex of L-Glu, NMDAR, Gly
  L-Glu = L-glutamate(1-)
  NMDAR = complex of 2 GRIN1, 2 GRIN2B
  Gly = glycine zwitterion
  EFNBs:p-EPHBs:SFKs = complex of SRC,FYN,YES,LYN, p-EPHB:EFNB oligomers
  SRC,FYN,YES,LYN = any of Fyn, SRC-1, YES1, LYN
  EFNBs:p-EPHBs:SFKs:Glu:NMDAR:Gly = complex of Glu:NMDAR:Gly, EFNBs:p-EPHBs:SFKs
References, PMID: 11799243, 11136979
Follows, from another pathway: p-EPHs bind SRC,FYN,YES,LYN (in EPH-Ephrin signaling)
Leads to: step 14

Reaction 14: FYN phosphorylates NMDAR2B
Protein phosphorylation is an important mechanism modulating the function of NMDA receptors (NMDARs). SRC-family kinases that associate with EPHB are important for the phosphorylation of ionotropic glutamate receptor, NR2B (NMDAR2B, GRIN2B) Tyrosines 1252, 1336, and 1474 (1252, 1336, and 1472 in mouse) on NR2B are phosphorylated by FYN/SRC bound to EPHB2, thereby enhancing NMDA-dependent calcium influx upon glutamate stimulation (Takasu et al. 2002, Dalva et al. 2000). Tyrosine phosphorylation of NMDAR2B also regulates the surface expression of NMDARs. EPHB mediated phosphorylation of NMDARs can also increase the surface retention of NMDAR2B-containing NMDARs by preventing clathrin-dependent endocytosis. Phosphorylation at tyrosine 1474 (mouse Y1472) of NMDAR2B blocks binding of the mu2 subunit of clathrin adaptor protein 2 (AP2) complex thus preventing clathrin-dependent endocytosis (Chen & Roche 2007).
Equation: EFNBs:p-EPHBs:SFKs:Glu:NMDAR:Gly [plasma membrane] + 3 ATP [cytosol] -> EFNBs:p-EPHBs:SFKs:Glu:p-NMDAR:Gly [plasma membrane] + 3 ADP [cytosol]
Catalysed by: EFNBs:p-EPHBs:SFKs:Glu:NMDAR:Gly [plasma membrane], protein tyrosine kinase activity (active unit: SRC,FYN,YES,LYN) (EC 2.7.10.2)
Where:
  EFNBs:p-EPHBs:SFKs:Glu:p-NMDAR:Gly = complex of Glu:p-NMDAR:Gly, EFNBs:p-EPHBs:SFKs
  Glu:p-NMDAR:Gly = complex of L-Glu, 2 GRIN1, 2 p-Y1252,Y1336,Y1474-GRIN2B, Gly
  p-Y1252,Y1336,Y1474-GRIN2B: with O4'-phospho-L-tyrosine at 1252, O4'-phospho-L-tyrosine at 1336, O4'-phospho-L-tyrosine at 1474
References, PMID: 11799243, 11136979, 17644144
Leads to: step 15

Reaction 15: EPHB:NMDAR binds TIAM1
T-lymphoma invasion and metastasis-inducing protein 1 (TIAM1) is a Rac1-specific GEF, highly expressed in the nervous system, which is necessary for proper spinal and synapse development. It is one of the critical mediators of NMDA receptor (NMDAR)-dependent spine development (Tolias et al. 2005). TIAM1 might also play a role in regulating EPHB-dependent spine morphogenesis. TIAM1 appears to be required for ephrinB (EFNB)-induced increase in spine density. TIAM1 is recruited to EPHB complexes containing NMDAR after EPHB receptor activation in neurons. The PH-CC-Ex (consisting of a pleckstrin homology (PH) domain followed by a coiled-coiled (CC) domain and an adjacent region (Ex) domain) of TIAM1 is required for binding to EPHB2 (Tolias et al. 2007).
Equation: Tiam1 [cytosol] + EFNBs:p-EPHBs:SFKs:Glu:p-NMDAR:Gly [plasma membrane] -> EFNBs:p-EPHBs:SFKs:Glu:p-NMDAR:Gly:TIAM1 [plasma membrane]
Where:
  EFNBs:p-EPHBs:SFKs:Glu:p-NMDAR:Gly:TIAM1 = complex of Tiam1, EFNBs:p-EPHBs:SFKs:Glu:p-NMDAR:Gly
References, PMID: 17440041, 14988728, 15721239
Leads to: step 16

Reaction 16: EPHB phosphorylates TIAM1
Once recruited to the EPHB:NMDAR complex, T-lymphoma invasion and metastasis-inducing protein 1 (TIAM1) is phosphorylated on tyrosine 829 by either EPHB or a kinase that associates with activated EPHB. TIAM1 may then activate Rac1, leading to actin cytoskeletal remodelling required for spine development and morphogenesis (Tolias et al. 2007).
Equation: EFNBs:p-EPHBs:SFKs:Glu:p-NMDAR:Gly:TIAM1 [plasma membrane] + ATP [cytosol] -> ADP [cytosol] + EFNBs:p-EPHBs:SFKs:Glu:p-NMDAR:Gly:p-Y829-TIAM1 [plasma membrane]
Catalysed by: EFNBs:p-EPHBs:SFKs:Glu:p-NMDAR:Gly:TIAM1 [plasma membrane], protein tyrosine kinase activity (EC 2.7.10.2)
Where:
  EFNBs:p-EPHBs:SFKs:Glu:p-NMDAR:Gly:p-Y829-TIAM1 = complex of p-Y829-TIAM1, EFNBs:p-EPHBs:SFKs:Glu:p-NMDAR:Gly
  p-Y829-TIAM1: with O4'-phospho-L-tyrosine at 829
References, PMID: 17440041
Leads to: step 17

Reaction 17: p-TIAM1 exchanges GTP for GDP on RAC1, activating it
Phosphorylated T-lymphoma invasion and metastasis-inducing protein 1 (p-TIAM1) bound to EPHB complexes containing NMDARs, promotes spine morphogenesis by activating RAC1, which triggers actin cytoskeletal remodelling that is essential for spine development (Tolias et al. 2007, Tolias et al. 2005).
Equation: GTP [cytosol] + RAC1:GDP [cytosol] -> RAC1:GTP [plasma membrane] + GDP [cytosol]
Catalysed by: EFNBs:p-EPHBs:SFKs:Glu:p-NMDAR:Gly:p-Y829-TIAM1 [plasma membrane], guanyl-nucleotide exchange factor activity (active unit: p-Y829-TIAM1)
Where:
  RAC1:GDP = complex of GDP, RAC1
  RAC1:GTP = complex of GTP, RAC1
References, PMID: 17440041, 15721239

Reaction 18: EPHB2 binds KALRN
Penzes et al. showed that the Kalirin-Rac1-PAK pathway is another signaling cascade downstream of EPHB2 that leads to dendritic spine maturation (Penzes et al. 2003). Kalirin (KALRN) is a Rac-GEF expressed postnatally in neurons and localised to the postsynaptic densities at excitatory synapses, where it participates in the formation and maintenance of dendritic spines. In young hippocampal pyramidal neurons, KALRN links trans-synaptic signaling through ephrinB (EFNB) and EPHB receptors to spine formation and maturation. Upon EFNB activation, KALRN binds EPHB2 and translocates to the postsynaptic membrane.
Equation: KALRN [cytosol] + p-EPHB:EFNB oligomers [plasma membrane] -> EFNBs:p-EPHBs:KALRN [plasma membrane]
Where:
  EFNBs:p-EPHBs:KALRN = complex of KALRN, p-EPHB:EFNB oligomers
References, PMID: 12546821
Follows, from another pathway: EPH receptors autophosphorylate (in EPH-Ephrin signaling)
Leads to: step 19

Reaction 19: KALRN exchanges GTP for GDP on RAC1, activating it
The Dbl homology (DH) and pleckstrin homology (PH) domains of kalirin (KALRN) provides the GEF activity and is activated upon binding to EPHB. Activated KALRN with its GEF domains activates RAC1, and controls spine remodelling by modulating actin cytoskeletal rearrangements (Penzes & Jones 2008, Penzes et al. 2003).
Equation: RAC1:GDP [plasma membrane] + GTP [cytosol] -> RAC1:GTP [plasma membrane] + GDP [plasma membrane]
Catalysed by: EFNBs:p-EPHBs:KALRN [plasma membrane], guanyl-nucleotide exchange factor activity (active unit: KALRN)
References, PMID: 12546821, 18597863
Leads to: step 20

Reaction 20: PAK1 binds RAC1:GTP
Serine/threonine-protein kinase PAK1 (PAK1) exists as homodimer in a trans-inhibited conformation. PAK1 translocates from cytosol to plasma membrane and comes in close proximity to RAC1. The kinase inhibitory (KI) domain of one PAK1 molecule binds to the C-terminal catalytic domain of the other and inhibits catalytic activity. RAC1:GTP bind to the GBD domain of PAK1 thereby altering the conformation of the KI domain, relieving inhibition of its catalytic domain, and allowing PAK1 autophosphorylation that is required for full kinase activity (Parrini et al. 2002, Zhao & Manser 2005, Sells et al. 2000).
Equation: 2 RAC1:GTP [plasma membrane] + PAK1 dimer [cytosol] -> RAC1:GTP:PAK1 dimer:RAC1:GTP [plasma membrane]
Where:
  PAK1 dimer = complex of 2 PAK1
  RAC1:GTP:PAK1 dimer:RAC1:GTP = complex of 2 RAC1:GTP, PAK1 dimer
References, PMID: 11134074, 15548136, 11804587
Leads to: step 21

Reaction 21: PAK1 autophosphorylates
Autophosphorylation of serine/threonine-protein kinase PAK1 (PAK1) is required for complete activation. PAK1 is autophosphorylated at several sites, but serine 144 (S144) in the GTPase binding domain and threonine 423 (T423) in the activation loop are the two conserved sites that regulate catalytic activity. As a result, active PAK1 phosphorylates substrates like LIMK (LIM domain kinase) that are involved in remodelling of the actin cytoskeleton.
Equation: 4 ATP [cytosol] + RAC1:GTP:PAK1 dimer:RAC1:GTP [plasma membrane] -> 2 RAC1-GTP:p-S144,T423-PAK1 [plasma membrane] + 4 ADP [cytosol]
Catalysed by: RAC1:GTP:PAK1 dimer:RAC1:GTP [plasma membrane], protein serine/threonine kinase activity (active unit: PAK1) (EC 2.7.11.-)
Where:
  RAC1-GTP:p-S144,T423-PAK1 = complex of p-S144,T423-PAK1, RAC1:GTP
  p-S144,T423-PAK1: with O-phospho-L-serine at 144, O-phospho-L-threonine at 423
References, PMID: 11134074, 11804587

Reaction 22: EPHB binds p120-RasGAP
In addition to regulating Rho family proteins, the EPH receptors and ephrins (EFNs) also regulate the activity of Ras family proteins. Ras-MAPK pathway is a key regulator of cell proliferation, adhesion and transformation, but can also influence axon guidance (Forcet et al. 2002). EPHB receptors downregulate H-Ras and consequently its downstream effector extracellular signal-regulated kinase (ERK) mitogen-activated protein kinase (MAPK) pathway in neuronal cells (Elowe et al. 2001, Miao et al. 2000). EPHB2 signals through the SH2 domain protein p120-RasGAP (RASA1) to inhibit the Ras-MAPK pathway. p120-RasGAP binds directly through its SH2 domains to the autophosphorylated EPHB2 juxtamembrane region (Holland et al. 1997, Elowe et al. 2001).
Equation: p-EPHB:EFNB oligomers [plasma membrane] + RASA1 [cytosol] -> p-EPHBs:EFNBs:RASA1 [plasma membrane]
Where:
  p-EPHBs:EFNBs:RASA1 = complex of p-EPHB:EFNB oligomers, RASA1
References, PMID: 11585923, 11331884, 9233798
Follows, from another pathway: EPH receptors autophosphorylate (in EPH-Ephrin signaling)
Leads to: step 23

Reaction 23: Ras:GTP binds p120-RasGAP
p120-RasGAP (RASA1) binds to activated Ras (Ras:GTP) through its GAP-related catalytic domain, which is sufficient for stimulating the Ras GTPase activity. p120-RasGAP accelerates the intrinsic GTPase activity of Ras to promote Ras inactivation (Yao et al. 1995).
Equation: p-EPHBs:EFNBs:RASA1 + HRAS:GTP -> p-EPHBs:EFNBs:RASA1:HRAS:GTP
Location: plasma membrane
Where:
  HRAS:GTP = complex of HRAS, GTP
  p-EPHBs:EFNBs:RASA1:HRAS:GTP = complex of p-EPHBs:EFNBs:RASA1, HRAS:GTP
References, PMID: 7478585, 2201922
Leads to: step 24

Reaction 24: p120-RasGAP activates GTP hydrolysis on RAS, inactivating it
The p120-RasGAP C-terminus contains a GAP domain that catalyses the activation of H-Ras by hydrolyzing GTP-bound active Ras into an inactive GDP-bound form of Ras. Inactivation of H-Ras by EPHB2 down regulates MAP kinase phosphorylation and induces neurite retraction in neuronal cells (Elowe et al. 2001, Tong et al. 2003).
Equation: p-EPHBs:EFNBs:RASA1:HRAS:GTP [plasma membrane] + H2O [cytosol] -> p-EPHBs:EFNBs:RASA1:HRAS:GDP [plasma membrane] + Pi [cytosol]
Catalysed by: p-EPHBs:EFNBs:RASA1:HRAS:GTP [plasma membrane], GTPase activator activity (active unit: RASA1)
Where:
  p-EPHBs:EFNBs:RASA1:HRAS:GDP = complex of p-EPHBs:EFNBs:RASA1, HRAS:GDP
  HRAS:GDP = complex of HRAS, GDP
References, PMID: 7478585, 11585923, 2201922, 12486127

Reaction 25: p-EPHB phosphorylates SDC2
Syndecans (SDCs) are a major class of cell surface heparan sulphate proteoglycans (HSPGs) and the member syndecan-2 (SDC2) plays a critical role in EPHB-mediated spine formation in hippocampal neurons. Ethell et al. suggest that one of the mechanisms by which EPHB receptors regulate spine morphology is through phosphorylation of SDC2 (Ethell et al. 2001, Ethell & Yamaguchi 1999). Activated EPHB2 phosphorylates SDC2 at tyrosine residues Y189 and Y201 (Y179 and Y191 according to uniprot reference sequence) in the C1 and V regions respectively (Ethell et al. 2001).
Equation: SDC2 [plasma membrane] + 2 ATP [cytosol] -> 2 ADP [cytosol] + p-Y179,Y191-SDC2 [plasma membrane]
Catalysed by: p-EPHB:EFNB oligomers [plasma membrane], protein tyrosine kinase activity (EC 2.7.10.2)
Where:
  p-Y179,Y191-SDC2: with O4'-phospho-L-tyrosine at 179, O4'-phospho-L-tyrosine at 191
References, PMID: 11580899
Follows, from another pathway: EPH receptors autophosphorylate (in EPH-Ephrin signaling)
Leads to: step 26

Reaction 26: SDC2 multimerises
Syndecan-2 (SDC2), upon phosphorylation by EPHB2, undergoes multimerization and clustering on dendrites leading to spinogenesis. Pathways downstream of SDC2 that ultimately leads to cytoskeletal rearrangement of the spine have yet to be elucidated. Ethell et al. hypothesised that EPHB2 may associate with SDC2 after clustering and localise SDC2 to sites of nascent spines. Subsequent recruitment of syntenin and CASK by SDC2 via PDZ interactions may promote spinogenesis (Ethell et al. 2001, Lin et al. 2007).
Equation: 3 p-Y179,Y191-SDC2 -> p-Y179,Y191-SDC2 cluster
Location: plasma membrane
References, PMID: 11580899, 17548511

Participating genes (34): ACTB, ACTG1, ACTR2, ACTR3, ARHGEF28, ARPC1A, ARPC1B, ARPC2, ARPC3, ARPC4, ARPC5, CDC42, CFL1, FYN, GRIN1, GRIN2B, HRAS, ITSN1, KALRN, LIMK1, LIMK2, LYN, PAK1, PTK2, RAC1, RASA1, RHOA, ROCK1, ROCK2, SDC2, SRC, TIAM1, WASL, YES1